Yilmaz2016 - Genome scale metabolic model - Caenorhabditis elegans (iCEL1273) (BioModels MODEL1604210000): Synthesis and degradation of ketone bodies
Organism: Caenorhabditis elegans
3 reactions and 3 genes.

1. (S)-3-hydroxy-3-methylglutaryl-CoA acetoacetate-lyase (acetyl-CoA-forming)
   Hydroxymethylglutaryl-CoA -> Acetoacetate + Acetyl-CoA  (mitochondria)
   Genes: Y71G12B.10

2. succinyl-CoA:acetoacetate CoA-transferase
   Acetoacetate + Succinyl-CoA <-> Acetoacetyl-CoA + Succinate  (mitochondria)
   Genes: C05C10.3

3. acetyl-CoA:acetoacetyl-CoA C-acetyltransferase (thioester-hydrolysing, carboxymethyl-forming)
   Acetoacetyl-CoA + Acetyl-CoA + H2O -> CoA + H+ + Hydroxymethylglutaryl-CoA  (cytosol)
   Genes: hmgs-1